ModelSEED biochemistry: compounds

Montelukast (cpd04655): formula C35H35ClNO3S, charge -1, mass 584.0; SMILES CC(C)(O)c1ccccc1CC[C@@H](SCC1(CC(=O)[O-])CC1)c1cccc(/C=C/c2ccc3ccc(Cl)cc3n2)c1; InChIKey UCHDWCPVSPXUMX-TZIWLTJVSA-M; KEGG C07482
Zaleplon (cpd04656): formula C17H15N5O, charge 0, mass 305.0; SMILES CCN(C(C)=O)c1cccc(-c2ccnc3c(C#N)cnn23)c1; InChIKey HUNXMJYCHXQEGX-UHFFFAOYSA-N; KEGG C07484
Oxotremorine (cpd04657): formula C12H19N2O, charge 1, mass 206.0; SMILES O=C1CCCN1CC#CC[NH+]1CCCC1; InChIKey RSDOPYMFZBJHRL-UHFFFAOYSA-O; KEGG C07485
Nordazepam (cpd04658): formula C15H11ClN2O, charge 0, mass 270.0; SMILES O=C1CN=C(c2ccccc2)c2cc(Cl)ccc2N1; InChIKey AKPLHCDWDRPJGD-UHFFFAOYSA-N; synonyms 7-Chloro-1,3-dihydro-5-phenyl-(2H)-1,4-benzodiazepin-2-one; Desmethyldiazepam; KEGG C07486
DMPP (cpd04659): formula C12H19IN2, charge 0, mass 127.0; SMILES C[N+]1(C)CCN(c2ccccc2)CC1.[I-]; InChIKey XFZJGFIKQCCLGK-UHFFFAOYSA-M; synonyms 1,1-Dimethyl-4-phenylpiperazinium Iodide; Dimethylphenylpiperazinium iodide; KEGG C07488; reaction: Isopentenyldiphosphate + DMPP => PPi + Geranyldiphosphate (rxn13826)
Glutethimide (cpd04660): formula C13H15NO2, charge 0, mass 217.0; SMILES CCC1(c2ccccc2)CCC(=O)NC1=O; InChIKey JMBQKKAJIKAWKF-UHFFFAOYSA-N; synonyms 2-Ethyl-2-phenylglutarimide; KEGG C07489
Carbaryl (cpd04662): formula C12H11NO2, charge 0, mass 201.0; SMILES CNC(=O)Oc1cccc2ccccc12; InChIKey CVXBEEMKQHEXEN-UHFFFAOYSA-N; synonyms 1-naphthalenyl methylcarbamate; N-methyl-1-naphthyl carbamate; Carbaril; naphthalen-1-yl methylcarbamate; KEGG C07491; MetaCyc CPD-22702; reaction: H2O + H+ + Carbaryl => CO2 + Methanamine + 1-Naphthol (rxn57199)
Oxcarbazepine (cpd04663): formula C15H12N2O2, charge 0, mass 252.0; SMILES NC(=O)N1c2ccccc2CC(=O)c2ccccc21; InChIKey CTRLABGOLIVAIY-UHFFFAOYSA-N; KEGG C07492; reaction: GP 47779 => 2 H+ + Oxcarbazepine (rxn11849)
Soman (cpd04665): formula C7H16FO2P, charge 0, mass 182.0; SMILES CC(OP(C)(=O)F)C(C)(C)C; InChIKey GRXKLBBBQUKJJZ-UHFFFAOYSA-N; KEGG C07494
Malathion (cpd04668): formula C10H19O6PS2, charge 0, mass 330.0; SMILES CCOC(=O)CC(SP(=S)(OC)OC)C(=O)OCC; InChIKey JXSJBGJIGXNWCI-UHFFFAOYSA-N; synonyms carbetox; carbofos; carbophos; cythion; karbofos; mercaptothion; phosphothion; prioderm; KEGG C07497; MetaCyc CPD-13116
Malaoxon (cpd04669): formula C10H19O7PS, charge 0, mass 314.0; SMILES CCOC(=O)CC(SP(=O)(OC)OC)C(=O)OCC; InChIKey WSORODGWGUUOBO-UHFFFAOYSA-N; KEGG C07498
Phenylethylmalonamide (cpd04670): formula C11H14N2O2, charge 0, mass 206.0; SMILES CCC(C(N)=O)(C(N)=O)c1ccccc1; InChIKey JFZHPFOXAAIUMB-UHFFFAOYSA-N; synonyms 2-Phenyl-2-ethylmalondiamide; PEMA; KEGG C07499
Vigabatrin (cpd04671): formula C6H11NO2, charge 0, mass 129.0; SMILES C=CC([NH3+])CCC(=O)[O-]; InChIKey PJDFLNIOAUIZSL-UHFFFAOYSA-N; KEGG C07500; MetaCyc VIGABATRIN
Topiramate (cpd04673): formula C12H21NO8S, charge 0, mass 339.0; SMILES CC1(C)O[C@@H]2[C@@H](CO[C@@]3(COS(N)(=O)=O)OC(C)(C)O[C@@H]23)O1; InChIKey KJADKKWYZYXHBB-XBWDGYHZSA-N; KEGG C07502
Tiagabine (cpd04674): formula C20H25NO2S2, charge 0, mass 374.0; SMILES Cc1ccsc1C(=CCC[NH+]1CCC[C@@H](C(=O)[O-])C1)c1sccc1C; InChIKey PBJUNZJWGZTSKL-MRXNPFEDSA-N; KEGG C07503
Zonisamide (cpd04675): formula C8H8N2O3S, charge 0, mass 212.0; SMILES NS(=O)(=O)Cc1noc2ccccc12; InChIKey UBQNRHZMVUUOMG-UHFFFAOYSA-N; KEGG C07504
Ethosuximide (cpd04676): formula C7H11NO2, charge 0, mass 141.0; SMILES CCC1(C)CC(=O)NC1=O; InChIKey HAPOVYFOVVWLRS-UHFFFAOYSA-N; KEGG C07505
Propantheline (cpd04677): formula C23H30NO3, charge 1, mass 368.0; SMILES CC(C)[N+](C)(CCOC(=O)C1c2ccccc2Oc2ccccc21)C(C)C; InChIKey VVWYOYDLCMFIEM-UHFFFAOYSA-N; KEGG C07506
Pirenzepine (cpd04678): formula C19H22N5O2, charge 1, mass 351.0; SMILES C[NH+]1CCN(CC(=O)N2c3ccccc3C(=O)Nc3cccnc32)CC1; InChIKey RMHMFHUVIITRHF-UHFFFAOYSA-O; KEGG C07508
Diacetylmonoxime (cpd04679): formula C4H7NO2, charge 0, mass 101.0; SMILES CC(=O)/C(C)=N/O; InChIKey FSEUPUDHEBLWJY-HWKANZROSA-N; synonyms 2,3-Butanedione monoxime; KEGG C07509
Hexamethonium (cpd04680): formula C12H30N2, charge 2, mass 202.0; SMILES C[N+](C)(C)CCCCCC[N+](C)(C)C; InChIKey VZJFGSRCJCXDSG-UHFFFAOYSA-N; KEGG C07510
Versamine (cpd04681): formula C11H22N, charge 1, mass 168.0; SMILES C[NH2+]C1(C)C2CCC(C2)C1(C)C; InChIKey IMYZQPCYWPFTAG-UHFFFAOYSA-O; synonyms Mecamylamine; KEGG C07511
Tetraethylammonium (cpd04682): formula C8H20N, charge 1, mass 130.0; SMILES CC[N+](CC)(CC)CC; InChIKey CBXCPBUEXACCNR-UHFFFAOYSA-N; KEGG C07512
Methoxamine (cpd04683): formula C11H18NO3, charge 1, mass 212.0; SMILES COc1ccc(OC)c(C(O)C(C)[NH3+])c1; InChIKey WJAJPNHVVFWKKL-UHFFFAOYSA-O; KEGG C07513
Halothane (cpd04685): formula C2HBrClF3, charge 0, mass 197.0; SMILES FC(F)(F)C(Cl)Br; InChIKey BCQZXOMGPXTTIC-UHFFFAOYSA-N; KEGG C07515
Enflurane (cpd04686): formula C3H2ClF5O, charge 0, mass 184.0; SMILES FC(F)OC(F)(F)C(F)Cl; InChIKey JPGQOUSTVILISH-UHFFFAOYSA-N; KEGG C07516
Methoxyflurane (cpd04687): formula C3H4Cl2F2O, charge 0, mass 164.0; SMILES COC(F)(F)C(Cl)Cl; InChIKey RFKMCNOHBTXSMU-UHFFFAOYSA-N; KEGG C07517
Isoflurane (cpd04688): formula C3H2ClF5O, charge 0, mass 184.0; SMILES FC(F)OC(Cl)C(F)(F)F; InChIKey PIWKPBJCKXDKJR-UHFFFAOYSA-N; KEGG C07518
Desflurane (cpd04689): formula C3H2F6O, charge 0, mass 168.0; SMILES FC(F)OC(F)C(F)(F)F; InChIKey DPYMFVXJLLWWEU-UHFFFAOYSA-N; KEGG C07519
Sevoflurane (cpd04690): formula C4H3F7O, charge 0, mass 200.0; SMILES FCOC(C(F)(F)F)C(F)(F)F; InChIKey DFEYYRMXOJXZRJ-UHFFFAOYSA-N; KEGG C07520
Thiopental (cpd04691): formula C11H18N2O2S, charge 0, mass 242.0; SMILES CCCC(C)C1(CC)C(=O)NC(=S)NC1=O; InChIKey IUJDSEJGGMCXSG-UHFFFAOYSA-N; KEGG C07521
Etomidate (cpd04692): formula C14H16N2O2, charge 0, mass 244.0; SMILES CCOC(=O)c1cncn1[C@H](C)c1ccccc1; InChIKey NPUKDXXFDDZOKR-LLVKDONJSA-N; synonyms (+)-etomidate; 1-(1-Phenylethyl)-imidazole-5-carboxylic acid, ethyl ester; ethyl 1-[(1R)-1-phenylethyl]-1H-imidazole-5-carboxylate; KEGG C07522; MetaCyc CPD-23989
Propofol (cpd04693): formula C12H18O, charge 0, mass 178.0; SMILES CC(C)c1cccc(C(C)C)c1O; InChIKey OLBCVFGFOZPWHH-UHFFFAOYSA-N; synonyms 2,6-Diisopropylphenol; 2,6-diisopropylphenol; Ampofol; Dipravan; Diprivan; Disoprivan; Disoprofol; Fresofol; KEGG C07523; MetaCyc CPD-11437
Midazolam (cpd04694): formula C18H13ClFN3, charge 0, mass 325.0; SMILES Cc1ncc2n1-c1ccc(Cl)cc1C(c1ccccc1F)=NC2; InChIKey DDLIGBOFAVUZHB-UHFFFAOYSA-N; synonyms buccolam; mezolam; KEGG C07524; MetaCyc CPD-20500
Ketamine (cpd04695): formula C13H17ClNO, charge 1, mass 238.0; SMILES C[NH2+]C1(c2ccccc2Cl)CCCCC1=O; InChIKey YQEZLKZALYSWHR-UHFFFAOYSA-O; KEGG C07525
Tetracaine (cpd04696): formula C15H25N2O2, charge 1, mass 265.0; SMILES CCCCNc1ccc(C(=O)OCC[NH+](C)C)cc1; InChIKey GKCBAIGFKIBETG-UHFFFAOYSA-O; synonyms Amethocaine; KEGG C07526
Benzocaine (cpd04697): formula C9H11NO2, charge 0, mass 165.0; SMILES CCOC(=O)c1ccc(N)cc1; InChIKey BLFLLBZGZJTVJG-UHFFFAOYSA-N; synonyms Ethyl aminobenzoate; Orajel; ethyl 4-aminobenzoate; KEGG C07527; MetaCyc CPD-24161; reaction: H2O + Benzocaine => H+ + Ethanol + ABEE (rxn60460)
Mepivacaine (cpd04698): formula C15H23N2O, charge 1, mass 246.0; SMILES Cc1cccc(C)c1NC(=O)C1CCCC[NH+]1C; InChIKey INWLQCZOYSRPNW-UHFFFAOYSA-O; KEGG C07528
Marcaine (cpd04699): formula C18H29N2O, charge 1, mass 288.0; SMILES CCCC[NH+]1CCCCC1C(=O)Nc1c(C)cccc1C; InChIKey LEBVLXFERQHONN-UHFFFAOYSA-O; synonyms Bupivacaine; KEGG C07529
Etidocaine (cpd04700): formula C17H29N2O, charge 1, mass 277.0; SMILES CCC[NH+](CC)C(CC)C(=O)Nc1c(C)cccc1C; InChIKey VTUSIVBDOCDNHS-UHFFFAOYSA-O; KEGG C07530
Prilocaine (cpd04701): formula C13H21N2O, charge 1, mass 221.0; SMILES CCC[NH2+]C(C)C(=O)Nc1ccccc1C; InChIKey MVFGUOIZUNYYSO-UHFFFAOYSA-O; KEGG C07531
Ropivacaine (cpd04702): formula C17H27N2O, charge 1, mass 274.0; SMILES CCC[NH+]1CCCC[C@H]1C(=O)Nc1c(C)cccc1C; InChIKey ZKMNUMMKYBVTFN-HNNXBMFYSA-O; KEGG C07532
Prenalterol (cpd04703): formula C12H20NO3, charge 1, mass 226.0; SMILES CC(C)[NH2+]C[C@H](O)COc1ccc(O)cc1; InChIKey ADUKCCWBEDSMEB-NSHDSACASA-O; KEGG C07533
Ethinylestradiol (cpd04704): formula C20H24O2, charge 0, mass 296.0; SMILES C#C[C@]1(O)CC[C@H]2[C@@H]3CCc4cc(O)ccc4[C@H]3CC[C@@]21C; InChIKey BFPYWIDHMRZLRN-SLHNCBLASA-N; synonyms 17-ethinyl-3,17-estradiol; 17-ethinyl-3,17-oestradiol; 17-ethinylestradiol; 17alpha-Ethinyl estradiol; 17alpha-ethynylestra-1,3,5(10)-triene-3,17beta-diol; 17alpha-ethynylestradiol; Ethinyl estradiol; Ethynyl estradiol; KEGG C07534; ChEBI 4903; reaction: 3-phosphoadenylylsulfate + Ethinylestradiol <=> Adenosine 3-5-bisphosphate + H+ + 17alpha-ethynylestradiol 3-sulfate (rxn53103)
Amobarbital (cpd04706): formula C11H18N2O3, charge 0, mass 226.0; SMILES CCC1(CCC(C)C)C(=O)NC(=O)NC1=O; InChIKey VIROVYVQCGLCII-UHFFFAOYSA-N; synonyms amytal; KEGG C07536; MetaCyc CPD-5742
Ethylmorphine (cpd04707): formula C19H24NO3, charge 1, mass 313.0; SMILES CCOc1ccc2c3c1O[C@H]1[C@@H](O)C=C[C@H]4[C@@H](C2)[NH+](C)CC[C@@]341; InChIKey OGDVEMNWJVYAJL-LEPYJNQMSA-O; synonyms codethyline; dionine; ethomorphine; KEGG C07537; MetaCyc CPD-23746
Benzfetamine (cpd04708): formula C17H22N, charge 1, mass 240.0; SMILES CC(Cc1ccccc1)[NH+](C)Cc1ccccc1; InChIKey YXKTVDFXDRQTKV-UHFFFAOYSA-O; synonyms N-benzylmethamphetamin; Benzphetamine; benzphetamine; benzylamphetamine; KEGG C07538; MetaCyc CPD-10530
Aminopyrine (cpd04709): formula C13H17N3O, charge 0, mass 231.0; SMILES Cc1c(N(C)C)c(=O)n(-c2ccccc2)n1C; InChIKey RMMXTBMQSGEXHJ-UHFFFAOYSA-N; synonyms (Dimethylamino)phenazone; 1,5-Dimethyl-4-dimethylamino-2-phenyl-3-pyrazolone; 1-Phenyl-2,3-dimethyl-4-(dimethylamino)-5-pyrazolone; 1-Phenyl-2,3-dimethyl-4-dimethylaminopyrazol-5-one; 2,3-Dimethyl-4-dimethylamino-1-phenyl-5-pyrazolone; 3-Keto-1,5-dimethyl-4-dimethylamino-2-phenyl-2,3-dihydropyrazole; 4-(Dimethylamino)-1,2-dihydro-1,5-dimethyl-2-phenyl-3H-pyrazol-3-one; 4-(Dimethylamino)-1,5-dimethyl-2-phenyl-1,2-dihydro-3H-pyrazol-3-one; KEGG C07539; MetaCyc CPD-25170
6-Methylergoline (cpd04710): formula C15H19N2, charge 1, mass 226.0; SMILES C[NH+]1CCC[C@@H]2c3cccc4[nH]cc(c34)C[C@H]21; InChIKey NNDATQSUZGLGQT-BXUZGUMPSA-O; KEGG C07540
LSD (cpd04712): formula C20H26N3O, charge 1, mass 323.0; SMILES CCN(CC)C(=O)[C@@H]1C=C2c3cccc4[nH]cc(c34)C[C@H]2[NH+](C)C1; InChIKey VAYOSLLFUXYJDT-RDTXWAMCSA-O; synonyms Lysergic acid diethylamide; Lysergide; lysergic acid diethylamide; KEGG C07542; MetaCyc CPD-14458
Ergonovine (cpd04713): formula C19H23N3O2, charge 0, mass 325.0; SMILES C[C@@H](CO)NC(=O)[C@@H]1C=C2c3cccc4[nH]cc(c34)C[C@H]2N(C)C1; InChIKey WVVSZNPYNCNODU-XTQGRXLLSA-N; synonyms Ergometrine; ergometrine; KEGG C07543; MetaCyc CPD-14457
alpha-Ergocryptine (cpd04715): formula C32H41N5O5, charge 0, mass 575.0; SMILES CC(C)C[C@H]1C(=O)N2CCC[C@H]2[C@]2(O)O[C@](NC(=O)[C@@H]3C=C4c5cccc6[nH]cc(c56)C[C@H]4N(C)C3)(C(C)C)C(=O)N12; InChIKey YDOTUXAWKBPQJW-NSLWYYNWSA-N; KEGG C07545
Suxamethonium (cpd04716): formula C14H30N2O4, charge 2, mass 290.0; SMILES C[N+](C)(C)CCOC(=O)CCC(=O)OCC[N+](C)(C)C; InChIKey AXOIZCJOOAYSMI-UHFFFAOYSA-N; synonyms Succinylcholine; KEGG C07546
Tubocurarine (cpd04717): formula C37H42N2O6, charge 2, mass 610.0; SMILES COc1cc2c3cc1Oc1cc(ccc1O)C[C@@H]1c4c(cc(OC)c(O)c4Oc4ccc(cc4)C[C@@H]3[NH+](C)CC2)CC[N+]1(C)C; InChIKey JFJZZMVDLULRGK-URLMMPGGSA-P; KEGG C07547; reaction: (S)-N-Methylcoclaurine + (R)-N-Methylcoclaurine <=> Tubocurarine (rxn12104)
Atracurium (cpd04718): formula C53H72N2O12, charge 2, mass 928.0; SMILES COc1ccc(CC2c3cc(OC)c(OC)cc3CC[N+]2(C)CCC(=O)OCCCCCOC(=O)CC[N+]2(C)CCc3cc(OC)c(OC)cc3C2Cc2ccc(OC)c(OC)c2)cc1OC; InChIKey YXSLJKQTIDHPOT-UHFFFAOYSA-N; KEGG C07548
Doxacurium (cpd04719): formula C56H78N2O16, charge 2, mass 1034.0; SMILES COc1cc(CC2c3c(cc(OC)c(OC)c3OC)CC[N+]2(C)CCCOC(=O)CCC(=O)OCCC[N+]2(C)CCc3cc(OC)c(OC)c(OC)c3C2Cc2cc(OC)c(OC)c(OC)c2)cc(OC)c1OC; InChIKey GBLRQXKSCRCLBZ-UHFFFAOYSA-N; KEGG C07549
Mivacurium (cpd04720): formula C58H80N2O14, charge 2, mass 1028.0; SMILES COc1cc2c(cc1OC)[C@@H](Cc1cc(OC)c(OC)c(OC)c1)[N+](C)(CCCOC(=O)CC/C=C/CCC(=O)OCCC[N+]1(C)CCc3cc(OC)c(OC)cc3[C@H]1Cc1cc(OC)c(OC)c(OC)c1)CC2; InChIKey ILVYCEVXHALBSC-OTBYEXOQSA-N; KEGG C07550